Organism: Thermoplasma volcanium (strain ATCC 51530 / DSM 4299 / JCM 9571 / NBRC 15438 / GSS1)

Member: GTP cyclohydrolase MptA, gene mptA (TV1238), UniProt Q979C3, EC 3.5.4.39
  GTP + H2O = 7,8-dihydroneopterin 2',3'-cyclic phosphate + formate + diphosphate + H(+) [RHEA:25860]
  Cofactors: Fe(2+)
  Evidence for the pathway: by sequence model

Pathway: 5,6,7,8-tetrahydromethanopterin biosynthesis (cofactor biosynthesis) in Thermoplasma volcanium (strain ATCC 51530 / DSM 4299 / JCM 9571 / NBRC 15438 / GSS1).
